Candidate Homo sapiens genes, from OCR of the figure and alias matching: MTCO2P12, CUX1, SART3, CRMP1, DAPK2, OPA1, MED12

Caption: Schematic of model showing how attachment and/or invasion of epithelial cells by adherent-invasive E coli (strain LF82 depicted) can lead to fragmentation of the mitochondrial network via DRP1 activation, and possibly loss of OPA1-L, and mitochondrial disruption as defined by movement of cytochrome C from mitochondria to the cytosol. Infection with E coli–LF82 was not accompanied by evidence of caspase-3 activation. The cell stress experienced results in reduced epithelial function and may have implications for cell activation (ie, alarmin release) and viability (red lines indicate pathway supported by data in the current study).
Paper: Crohn’s Disease Pathobiont Adherent-Invasive E coli Disrupts Epithelial Mitochondrial Networks With Implications for Gut Permeability. Nicole L. Mancini, et al. Cell Mol Gastroenterol Hepatol. 2021;11(2):551-571. PMC7797367, F11
Pathway figure: Crohn’s Disease Pathobiont Adherent-Invasive E coli Disrupts Epithelial Mitochondrial Networks With Implications for Gut Permeability
